Schematic drawing that shows the importance of cell-to-cell and cell-to-matrix-interactions in endothelial cell survival
Apoptosis in the vasculature: mechanisms and functional importance. Ziad Mallat, et al. Br J Pharmacol. 2000 Jul;130(5):947-962. PMC1572165, Figure 3

Schematic drawing that shows the importance of cell-to-cell and cell-to-matrix-interactions in endothelial cell survival. The survival effect of growth factors like VEGF is dependent on cell-to-cell contact (involving VE-cadherin pathway). VE-cadherins can be upregulated by shear stress. Akt phosphorylation is central to many anti-apoptotic signalling pathways and modulates the balance between anti-apoptotic and pro-apoptotic bcl-2 family members. Pro-inflammatory stimuli, including TNF-α and IFN-γ, may interfere with matrix-dependent cell survival pathways.

Candidate Homo sapiens genes, from OCR of the figure and alias matching: CTNNB1, CDH5, BAX, BAD, IFNG
